p-Hydroxyphenylpyruvate, an Intermediate of the Phe/Tyr Catabolism, Improves Mitochondrial Oxidative Metabolism under Stressing Conditions and Prolongs Survival in Rats Subjected to Profound Hemorrhagic Shock
p-Hydroxyphenylpyruvate, an Intermediate of the Phe/Tyr Catabolism, Improves Mitochondrial Oxidative Metabolism under Stressing Conditions and Prolongs Survival in Rats Subjected to Profound Hemorrhagic Shock. Antonella Cotoia, et al. PLoS One. 2014;9(3):e90917. PMC3944966, F1

The scheme illustrates the individual enzymatic steps and intermediates of the catabolism of phe/tyr to acetoacetate and fumarate in the cytoplasmic compartment and their further metabolization within mitochondria. PAH, phenylalanine hydroxylase; BH4, tetrahydrobiopterin; TAT, tyrosine aminotransferase; HPPD, 4-hydroxyphenylpyruvate dioxygenase; HGD, homogentisate dioxygenase; MAAI, maleylacetoacetate isomerase; FAH, fumarylacetoacetate hydrolase; DCA, dichloroacetate; TC, tricaboxylic acid cycle; OXPHOS, oxidative phosphorylation.

Possible Homo sapiens genes, matched automatically to the figure's text: PAH, ENO1, HPPD, HGD, FAH
